CALD1: pathway-derived functional interactions
Reactome functional interaction network. Organism: Homo sapiens.

CALD1 is acted on by [catalysis, same complex, shared input] MYH11, MYL10, MYL11, MYL12A, MYL12B, MYL5, MYL6, MYL6B, MYL7, MYL9.
CALD1 is acted on by [expression control] NR3C1.
CALD1 is functionally linked, without direction, to [same complex] ITGA1, ITGB5, LMOD1, PXN, SORBS1, SORBS3, TLN1, TPM1, TPM2, TPM3, TPM4, VCL.